# OPRD1-OPRL1 complex

Organism: Homo sapiens
Source: CORUM
Cell line: tsA-201 cells
Purification: coimmunoprecipitation
Reference: PMID 19887453

In cells expressing either one of the opioid receptors together with ORL1, prolonged ORL1 receptor activation via nociceptin application resulted in internalization of the opioid receptors. Conversely, mu-, delta-, and kappa-opioid receptor activation with the appropriate ligands triggered the internalization of ORL1. Furthermore, the formation of opioid receptor/ORL1 receptor heterodimers attenuated the ORL1 receptor-mediated inhibition of N-type channels, in part because of constitutive opioid receptor activity (PMID: 19887453).

Subunits (2):
- OPRL1 (opioid related nociceptin receptor 1): Nociceptin receptor
- OPRD1 (opioid receptor delta 1): Delta-type opioid receptor

Functions: G protein-coupled receptor signaling pathway; receptor internalization; G protein-coupled opioid receptor signaling pathway
